Ortholog: 3-oxo-5,6-didehydrosuberyl-CoA/3-oxoadipyl-CoA thiolase
KEGG ortholog K02615
Symbol: paaJ
EC: 2.3.1.223, 2.3.1.174

Reactions catalysed
- Succinyl-CoA + Acetyl-CoA <=> CoA + 3-Oxoadipyl-CoA (R00829)
- 3-Oxo-5,6-dehydrosuberyl-CoA + CoA <=> 5-Carboxy-2-pentenoyl-CoA + Acetyl-CoA (R09839)

Pathways
- Phenylalanine metabolism (map00360)
- Metabolic pathways (map01100)
- Microbial metabolism in diverse environments (map01120)

Modules
- Phenylacetate degradation, phenylaxetate => acetyl-CoA/succinyl-CoA (M00878)

Functional classification
- Enzymes > 2. Transferases > 2.3  Acyltransferases > 2.3.1  Transferring groups other than aminoacyl groups > 2.3.1.174  3-oxoadipyl-CoA thiolase
- Enzymes > 2. Transferases > 2.3  Acyltransferases > 2.3.1  Transferring groups other than aminoacyl groups > 2.3.1.223  3-oxo-5,6-didehydrosuberyl-CoA thiolase

Genes in model organisms
- Escherichia coli K-12 MG1655: paaJ

Cross-references
- COG: COG0183
- GO: 0033812

References
- Teufel R et al. Bacterial phenylalanine and phenylacetate catabolic pathway revealed. Proc Natl Acad Sci U S A 107:14390-5 (2010) doi:10.1073/pnas.1005399107
- Teufel R et al. Studies on the mechanism of ring hydrolysis in phenylacetate degradation: a metabolic branching point. J Biol Chem 286:11021-34 (2011) doi:10.1074/jbc.M110.196667
